Reaction: NAD+ + 2 H2O + D-Glucurono-3,6-lactone <-> NADH + H+ + D-Glucarate (SABIO-RK)